Possible Homo sapiens genes, matched automatically to the figure's text: TRPC1, ORAI1, CAV1, STIM1

Caption: Model showing the various molecular components associated with the store-operated calcium entry pathway. The figure depicts the Ca2+signaling microdomain related to the activation, regulation and modulation of SOCE and the resultant changes in [Ca2+] in the cytosol. Both local and global changes can result as a result of activation of SOCE and these can lead to long-term as well as acute effects on cell function. Major regulatory pathways are shown by black dashed lines while Ca2+ fluxes are indicated by red arrows. Large light red arrows indicate TRPC1 trafficking of TRPC1-vesicles and status of Cav-1-TRPC1 interaction in “inactive” and active TRPC1-SOC channel. Further details of each component are discussed in the text.
Paper: The dynamic complexity of the TRPC1 channelosome. Hwei Ling Ong, et al. Channels (Austin). 2011 Sep-Oct;5(5):424-431. PMC3230512, F1
Pathway figure: Model showing the various molecular components associated with the store-operated calcium entry pathway
